Binding of agonist, Angiotensin II receptor type 1 receptor (AT1R)
Key event 1851, AOP-Wiki

Level of organisation: Molecular
Upstream events: Increased Angiotensin II
Downstream events: Increase, Reactive oxygen species

Part of:
- Binding to ACE2 leading to lung fibrosis (AOP 319, as key event)
- Angiotensin II type 1 receptor (AT1R) agonism leading to lung fibrosis (AOP 382, as molecular initiating event)